Relations of Homo sapiens MIR3155A in Comparative Toxicogenomics Database, through Pathway Commons

MIR3155A is affected by bisphenol A [PMID 31601247]; fulvestrant [PMID 31601247]; sodium arsenite [PMID 34032870].